Reaction: Alanyl-Proline + 7-amino-4-(trifluoromethyl)coumarin = Ala-Pro-7-amido-4-trifluoromethylcoumarin
Not balanced or not checked.
Compounds:
- Alanyl-Proline (MNXM1371033; chebi:173889), C8H14N2O3, charge 0, SMILES CC(N)C(=O)N1CCCC1C(=O)O
- 7-amino-4-(trifluoromethyl)coumarin (MNXM47736; chebi:51772), C10H6F3NO2, charge 0, SMILES NC1=CC=C2C(=C1)OC(=O)C=C2C(F)(F)F
- Ala-Pro-7-amido-4-trifluoromethylcoumarin (MNXM166918; sabiorkM:28374)

The same reaction in each source database:
- SABIO-RK: Ala-Pro-7-amido-4-trifluoromethylcoumarin = Ala-Pro + 7-Amino-4-trifluoromethylcoumarin

Names: dipeptidyl-peptidase IV
EC numbers: 3.4.14.5 (dipeptidyl-peptidase IV)
Source identifiers: SABIO-RK 13103
MetaNetX MNXR131752
